MNXR121721: reaction in the MetaNetX namespace

Reaction: trans-zeatin + a reduced two electron carrier = N(6)-dimethylallyladenine + Acceptor + H2O
Not balanced or not checked.
Compounds:
- trans-zeatin (MNXM1371472; chebi:16522), C10H13N5O, charge 0, SMILES C/C(=C\CNC1=NC=NC2=C1N=CN2)CO
- a reduced two electron carrier (MNXM36; metacycM:Donor-H2), H4*, charge 0, SMILES [H][*]([H])([H])[H]
- N(6)-dimethylallyladenine (MNXM727256; chebi:17660), C10H13N5, charge 0, SMILES CC(C)=CCNC1=C2N=CNC2=NC=N1
- Acceptor (MNXM8975; keggC:C00028)
- H2O (WATER; mnx:WATER), H2O, charge 0, SMILES [H]O[H]

The same reaction in each source database:
- MetaCyc RXN-4317: N6-dimethylallyladenine + H2O + an oxidized electron carrier => trans-zeatin + a reduced two electron carrier
- ModelSEED rxn43465: H2O + N6-Dimethylallyladenine + Acceptor = Zeatin + Donor-H2
